Target: TGFBRAP1
Organism: Homo sapiens
Identifier: Q8WUH2
Protein name: Transforming growth factor-beta receptor-associated protein 1

Regulation collected from pathway and interaction resources:
1. ACVR1B (Activin receptor type-1B) acts on TGFBRAP1 [HPRD, PhosphoPoint, SPIKE; PMID 11278302, 16189514]
2. BMPR1A (Bone morphogenetic protein receptor type-1A) acts on TGFBRAP1 [HPRD, PhosphoPoint, SPIKE; PMID 11278302, 16189514]
3. TGFBR1 (TGF-beta receptor type-1) acts on TGFBRAP1 [Cui2007, HPRD, InnateDB, PhosphoPoint, Wang; PMID 11278302, 9545258]
4. ACVR2B (Activin receptor type-2B) acts on TGFBRAP1 [HPRD, PhosphoPoint; PMID 11278302]
5. ACVRL1 (Activin receptor type-1-like) acts on TGFBRAP1 [HPRD, PhosphoPoint; PMID 11278302]
6. TGFBR2 (TGF-beta receptor type-2) acts on TGFBRAP1 [CancerCellMap, Cui2007, HPRD, PhosphoPoint, Wang; PMID 11278302]
7. AR (Androgen receptor) regulates transcription of TGFBRAP1 [HTRIdb; PMID 20610535]
8. PPARA (Peroxisome proliferator-activated receptor alpha) induces transcription of TGFBRAP1 [ExTRI, NTNU.Curated; PMID 20466759]
9. PPARG (Peroxisome proliferator-activated receptor gamma) induces transcription of TGFBRAP1 [NTNU.Curated; PMID 20466759]
10. hsa-miR-181a-5p targets the mRNA of TGFBRAP1 [miRTarBase; PMID 22714950]
11. Binding partners, no direction known: SMAD4 [CancerCellMap, Cui2007, HPRD, SPIKE, Wang; PMID 11278302, 16189514]; UVRAG [SPIKE; PMID 20562859]; VPS11 [HINT, IntAct; PMID 25266290, 26496610, 33961781, 35271311]; VPS16 [HINT, IntAct; PMID 25266290, 26496610, 33961781, 35271311]; VPS8 [HINT, IntAct; PMID 25266290, 33961781, 35271311]

Intercellular roles and location: intracellular